Regulon: PurR regulon
Organism: Enterobacter sp. 638
Source: RegPrecise 3
Regulator type: Transcription factor
Regulation mode: repressor
Size: 39 genes in 27 operons
Method: comparative genomics reconstruction; positions are relative to the first gene's start codon
Biological process: Purine metabolism
Effector: Hypoxanthine; Guanine
Regulator family: LacI
Regulator locus tag: Ent638_1789
Regulog: PurR - Enterobacteriales

Regulated operons:
- tsx. Sites: ACGCAAACGTGAACGC at -161 (score 4.6); ACGCAATCGATTACGT at -149 (score 5.6). Genes: tsx (Ent638_0879): nucleoside-specific channel-forming protein.
- cvpA-purF-ubiX. Site: ACGCAAACGTTTTCTT at -72 (score 5.9). Genes: cvpA (Ent638_2862): membrane protein required for colicin V production; purF (Ent638_2861): amidophosphoribosyltransferase; ubiX (Ent638_2860): 3-octaprenyl-4-hydroxybenzoate decarboxylase.
- purH-purD. Site: GCGCAAACGTTTTCGT at -60 (score 5.8). Genes: purH (Ent638_0216): phosphoribosylaminoimidazolecarboxamide formyltransferase / IMP cyclohydrolase; purD (Ent638_0215): phosphoribosylamine--glycine ligase.
- purE-purK. Site: ACGCAACCGTTTTCCT at -86 (score 5.5). Genes: purE (Ent638_0977): phosphoribosylaminoimidazole carboxylase catalytic subunit; purK (Ent638_0976): phosphoribosylaminoimidazole carboxylase ATPase subunit.
- purA. Site: AAGCAATCGGTGATTT at -21 (score 4.6). Genes: purA (Ent638_0360): adenylosuccinate synthetase.
- purM-purN. Site: TCGCAAACGTTTGCCT at -79 (score 4.9). Genes: purM (Ent638_2988): phosphoribosylformylglycinamidine cyclo-ligase; purN (Ent638_2989): phosphoribosylglycinamide formyltransferase 1.
- serA. Site: ACGCAAACGTTCATAT at -100 (score 4.5). Genes: serA (Ent638_3332): D-3-phosphoglycerate dehydrogenase.
- purT. Site: ACGCAAACGTTTTCGT at -49 (score 6). Genes: purT (Ent638_2418): phosphoribosylglycinamide formyltransferase 2.
- purL. Site: ACGCAAACGGTTTCGT at -101 (score 5.9). Genes: purL (Ent638_3042): phosphoribosylformylglycinamidine synthase.
- guaB-guaA. Site: ATGCAATCGGTTACGC at -67 (score 5.2). Genes: guaB (Ent638_2999): inosine-5'-monophosphate dehydrogenase; guaA (Ent638_2998): GMP synthase.
- pyrB-pyrI. Site: GCTCAAGCGTGTTCGA at -137 (score 3.9). Genes: pyrB (Ent638_0447): aspartate carbamoyltransferase catalytic subunit; pyrI (Ent638_0446): aspartate carbamoyltransferase, regulatory subunit.
- purC. Site: ACGCAAACGTGTGCGT at -68 (score 5). Genes: purC (Ent638_2972): phosphoribosylaminoimidazole-succinocarboxamidesynthase.
- yhhQ. Site: AGGTTAACGATTGCGT at -160 (score 3.7). Genes: yhhQ (Ent638_3878): conserved inner membrane protein.
- carA-carB. Site: GTACAAACGTTTTCCT at -235 (score 4.7). Genes: carA (Ent638_0591): carbamoyl-phosphate synthase small subunit; carB (Ent638_0592): carbamoyl-phosphate synthase large subunit.
- prs. Site: AAGAAAACGTTTTCGT at -350 (score 5.1). Genes: prs (Ent638_2341): ribose-phosphate pyrophosphokinase.
- pyrD. Site: AGGAAAACGATTGCGC at -110 (score 4.3). Genes: pyrD (Ent638_1457): dihydroorotate dehydrogenase.
- glnB. Site: GAGCAATCGATTACGA at -48 (score 4.8). Genes: glnB (Ent638_3038): nitrogen regulatory protein P-II.
- pyrC. Site: ACGAAAACGTTTACGC at -82 (score 5.1). Genes: pyrC (Ent638_1576): dihydroorotase.
- glyA. Site: AGGTAAACGTTTGCGT at -131 (score 4.7). Genes: glyA (Ent638_3036): serine/glycine hydroxymethyltransferase.
- purR. Sites: AGGCAAACGTTTACCT at -60 (score 5.4); GCGCAAACGTTTCCAC at 28 (score 4.6). Genes: purR (Ent638_1789): purine nucleotide synthesis repressor.
- xanP. Sites: TCGCAACCGTTTGCTT at -68 (score 4.9); GCGCAACCGATTGCGC at 30 (score 4.8). Genes: xanP (Ent638_0073): xanthine/uracil permease, NCS2 family.
- purB. Site: AGGCAAACGATTACCT at 184 (score 5.1). Genes: purB (Ent638_1644): adenylosuccinate lyase.
- purP. Site: ACGCAATCGTTGCCGT at -115 (score 4.9). Genes: purP (Ent638_4143): high affinity adenine permease.
- ydiJ-ydiI. Site: ACGCAAACGATTATCT at -165 (score 5). Genes: ydiJ (Ent638_1747): predicted FAD-linked oxidoreductase; ydiI (Ent638_1748): thioesterase superfamily protein.
- yjcD. Sites: ACGATAACGTTTGCGC at -278 (score 4.1); AGCTAAACGTTTGCTT at -134 (score 3.9). Genes: yjcD (Ent638_0269): putative xanthine/uracil permease.
- speA-speB. Site: ATCCAAGAGTTTTCTC at -208 (score 3.8). Genes: speA (Ent638_3344): Biosynthetic arginine decarboxylase (EC 4.1.1.19); speB (Ent638_3343): Agmatinase (EC 3.5.3.11).
- gcvT-gcvH-gcvP. Site: AAGAGAACGTTTGCGT at -104 (score 4). Genes: gcvT (Ent638_3324): Glycine cleavage system, aminomethyltransferase (EC 2.1.2.10); gcvH (Ent638_3323): Glycine cleavage system, aminomethyl moiety carrier protein; gcvP (Ent638_3322): Glycine cleavage system, glycine decarboxylating dehydrogenase (EC 1.4.4.2).
